metabolism of amino sugars and derivatives (BRENDA pathway; reactions matched in BKMS-react)

- UDP-N-acetylglucosamine 2-epimerase (non-hydrolysing) (EC 5.1.3.14) [Escherichia coli K-12 wecB; Bacillus subtilis subsp. subtilis str. 168 mnaA]: UDP-N-acetyl-alpha-D-glucosamine = UDP-N-acetyl-alpha-D-mannosamine
   note: possibly intermediate (2-acetamido-D-glucal); natural substrates
   ids: KEGG R00420; MetaCyc UDPGLCNACEPIM-RXN; SABIO-RK 875; BRENDA BR189
- N-acetylglucosamine-6-phosphate deacetylase (EC 3.5.1.25) [Homo sapiens AMDHD2; Mus musculus Amdhd2; Escherichia coli K-12 nagA; Bacillus subtilis subsp. subtilis str. 168 nagA]: N-acetyl-D-glucosamine 6-phosphate + H2O = D-glucosamine 6-phosphate + acetate
   note: natural substrates
   ids: KEGG R02059; MetaCyc NAG6PDEACET-RXN; SABIO-RK 2076; BRENDA BR26100
- N-acylglucosamine-6-phosphate 2-epimerase (EC 5.1.3.9) [Escherichia coli K-12 nanE]: N-acetyl-D-glucosamine 6-phosphate = N-acetyl-D-mannosamine 6-phosphate
   note: natural substrates
   ids: KEGG R02087; MetaCyc NANE-RXN; BRENDA BS368626
- N-acylneuraminate cytidylyltransferase (EC 2.7.7.43) [Homo sapiens CMAS; Mus musculus Cmas]; 3-deoxy-D-glycero-D-galacto-nonulopyranosonate cytidylyltransferase (EC 2.7.7.92): CTP + N-acetyl-neuraminic acid = CMP-Neu5Ac + diphosphate
   note: natural substrates
   ids: KEGG R01117; MetaCyc RXN-9990; SABIO-RK 1376; BRENDA BS388407
- N-acetylneuraminate lyase (EC 4.1.3.3) [Homo sapiens NPL; Mus musculus Npl; Escherichia coli K-12 nanA]: aceneuramate = N-acetyl-D-mannosamine + pyruvate
   note: natural substrates
   ids: MetaCyc RXN0-7390; BRENDA BR3374
- N-acetylneuraminate synthase (EC 2.5.1.56): phosphoenolpyruvate + N-acetyl-D-mannosamine + H2O = phosphate + N-acetylneuraminate
   note: natural substrates
   ids: KEGG R01804; SABIO-RK 1890; BRENDA BR47462
- UDP-N-acetyl-D-mannosamine dehydrogenase (EC 1.1.1.336) [Escherichia coli K-12 wecC]: UDP-N-acetyl-alpha-D-mannosamine + 2 NAD+ + H2O = UDP-N-acetyl-alpha-D-mannosaminuronate + 2 NADH + 2 H+
   note: natural substrates
   ids: KEGG R03317; MetaCyc UDPMANNACADEHYDROG-RXN; SABIO-RK 3129; BRENDA BR50229
- glucosamine-6-phosphate deaminase (EC 3.5.99.6) [Homo sapiens GNPDA1, GNPDA2; Mus musculus Gnpda1, Gnpda2; Escherichia coli K-12 nagB; Bacillus subtilis subsp. subtilis str. 168 gamA, nagB]: D-glucosamine 6-phosphate + H2O = D-fructose 6-phosphate + NH3
   note: natural substrates
   ids: KEGG R00765; MetaCyc GLUCOSAMINE-6-P-DEAMIN-RXN; SABIO-RK 34; BRENDA BS363214
- glucokinase (EC 2.7.1.2) [Saccharomyces cerevisiae S288C EMI2, GLK1; Escherichia coli K-12 glk; Bacillus subtilis subsp. subtilis str. 168 glcK]; N-acetylglucosamine kinase (EC 2.7.1.59) [Homo sapiens NAGK; Mus musculus Nagk; Saccharomyces cerevisiae S288C NGK1; Escherichia coli K-12 nagK]; N-acylmannosamine kinase (EC 2.7.1.60) [Homo sapiens GNE, NAGK; Mus musculus Gne, Nagk; Escherichia coli K-12 nanK]: ATP + N-acetyl-D-mannosamine = ADP + N-acetyl-D-mannosamine 6-phosphate
   note: natural substrates
   ids: KEGG R02705; MetaCyc NANK-RXN; SABIO-RK 2597; BRENDA BS357665
Gene names in square brackets are Swiss-Prot proteins with that EC number.